Candidate Homo sapiens genes, from OCR of the figure and alias matching: IGF1, GRB2, FOXO1, MTOR

Caption: Schematic of a link between glucose and insulin signaling in β-cells. (A) Potential direct effects of glucose and/or its metabolites on proteins in the insulin/IGF-1 signaling pathway. (B) Potential indirect effects of glucose and direct effects of insulin following exocytosis of insulin. Akt, v-akt murine thymoma viral oncogene homolog; FoxO-1, forkhead box O1; GRB2, growth factor receptor-bound protein 2; PIP3, phosphatidylinositol (3,4,5)-trisphosphate; mTOR, mammalian target of rapamycin; 4EBP1, translation initiation factor 4e binding protein 1.
Paper: Glucose Effects on Beta-Cell Growth and Survival Require Activation of Insulin Receptors and Insulin Receptor Substrate 2 . Anke Assmann, et al. Mol Cell Biol. 2009 Jun;29(11):3219-3228. PMC2682019, F9
Pathway figure: A link between glucose and insulin signaling in Beta-cells
